Increase, Follicular atresia
Key event 1444, AOP-Wiki

Level of organisation: Organ
Upstream events: Increase, DNA strand breaks; Increase, Oxidative DNA damage
Downstream events: Decrease, Oogenesis

Part of:
- Deposition of energy leading to population decline via DNA strand breaks and follicular atresia (AOP 216, as key event)
- Deposition of energy leading to population decline via DNA oxidation and follicular atresia (AOP 299, as key event)